Pathway figure: Cytokine and Complement Response in the Glaucomatous BB1-CTGF Mouse Model
Paper: Cytokine and Complement Response in the Glaucomatous βB1-CTGF Mouse Model. Sabrina Reinehr, et al. Front Cell Neurosci. 2021;15:718087. PMC8637215, F7
Possible Homo sapiens genes, matched automatically to the figure's text: CFD, CFB, C3, C5, CXCL10, CXCL1, CXCL2
Possible Mus musculus genes, matched automatically to the figure's text: Cfd, Cfb, C3, Hc, Cxcl10, Cxcl1, Cxcl2

Caption: Schematic overview of study findings. In βB1-CTGF mice, which develop glaucomatous damage, an activation of the complement, predominantly via the classical pathway (C1q), could be detected. The activation of C5 (Hc) eventually lead to the assembling of the membrane attack complex (MAC), which harms retinal ganglion cells directly. Further, C5 as well as C5a receptors, namely the C5a anaphylatoxin receptor (C5ar) and the complement component C5a receptor 1 (C5ar1, CD88), engage a pro-inflammatory response of INF-γ, CXCL-10, CXCL-1, and CXCL-2.
